Pathway figure: The interplay between maternal clearance and zygotic genome activation during the MZT in Drosophila
Paper: Regulatory principles governing the maternal-to-zygotic transition: insights from Drosophila melanogaster. Danielle C. Hamm, et al. Open Biol. 2018 Dec;8(12):180183. PMC6303782, F1

Caption: The interplay between maternal clearance and zygotic genome activation during the MZT in Drosophila. (a) Model of maternal and zygotic gene expression dynamics over the MZT. Maternal mRNA stores are eliminated through the action of two RNA degradation pathways: an ‘early decay’ pathway driven by maternally contributed factors following egg activation, independent of zygotic transcription; and a ‘late decay’ pathway directed by zygotically expressed factors. Zygotic genome activation (ZGA) occurs gradually over the MZT, with early onset expression of about one hundred zygotic genes (minor ZGA) appearing several nuclear cycles (nc) before the subsequent widespread activation of the zygotic genome (major ZGA). (b) Maternally loaded RNAs and proteins translated from these RNAs (blue) regulate molecular events governing the MZT, including mitotic division-cycle dynamics, maternal mRNA turnover and zygotic genome activation. Products of zygotic transcription (red), in turn, contribute to division-cycle remodelling and maternal RNA destabilization.
